Chlorpheniramine and hydrocodone
KEGG drug D11075
Also called: Tussicaps (TN); Tussinonex (TN)

## Properties
- Component: (Hydrocodone polistirex | Hydrocodone bitartrate | Hydrocodone | Hydrocodone hydrochloride), (Chlorpheniramine polistirex | Chlorpheniramine maleate | Chlorphenamine)

## Efficacy
- Antitussive

## Classification
- USP drug classification > Respiratory Tract/Pulmonary Agents > Cold-Cough > Chlorpheniramine Maleate/ Hydrocodone Bitartrate
- USP drug classification > Respiratory Tract/Pulmonary Agents > Cold-Cough > Chlorpheniramine Polistirex/ Hydrocodone Polistirex

## Comment
- Product: D11075<US>

## Cross-references
- CAS: 131219-97-1
- PubChem: 375581022
